A drug

Properties:
Formula: C14H10BNO3
Exact mass: 251.0754
Mol weight: 251.05

Efficacy:
Antipsoriatic, Phosphodiesterase IV inhibitor

Diseases:
Atopic dermatitis

Targets:
PDE4

This drug is Crisaborole (USAN/INN).
KEGG drug D10873
Also called: Eucrisa (TN)

Classification:
Anatomical Therapeutic Chemical (ATC) classification > D DERMATOLOGICALS > D11 OTHER DERMATOLOGICAL PREPARATIONS > D11A OTHER DERMATOLOGICAL PREPARATIONS > D11AH Agents for dermatitis, excluding corticosteroids > D11AH06 Crisaborole
USP drug classification > Dermatological Agents > Dermatitis and Pruitus Agents > Dermatitis and Pruitus Agents, Other > Crisaborole
Target-based classification of drugs > Enzymes > Hydrolases (EC3) > Phosphodiesterases > PDE4
New drug approvals in the USA [br08319.html] > New molecular entities and new therapeutic biological products
New drug approvals in Europe [br08329.html] > European public assessment reports (EPAR) authorised medicine
New drug approvals in the USA, Europe and Japan [br08328.html] > Approval dates by FDA, EMA and PMDA

Comment:
ATC code: D11AH06
Product: D10873<US>

Cross-references:
CAS: 906673-24-3
PubChem: 319902673
